Mannosylfructose biosynthesis: steps and enzymes across species

Class: Carbohydrate metabolism. Curated in 1 organisms.

Sub-pathway: beta-D-fructofuranosyl alpha-D-mannopyranoside from D-fructose 6-phosphate and GDP-alpha-D-mannose
Step 1 of 2:
- Mannosylfructose-phosphate synthase (EC 2.4.1.246), 1 protein: beta-D-fructose 6-phosphate + GDP-alpha-D-mannose = beta-D-fructofuranosyl alpha-D-mannopyranoside 6(F)-phosphate + GDP + H(+)
Step 2 of 2:
- Mannosylfructose-phosphate phosphatase (EC 3.1.3.79), 1 protein: beta-D-fructofuranosyl alpha-D-mannopyranoside 6(F)-phosphate + H2O = beta-D-fructofuranosyl alpha-D-mannopyranoside + phosphate
